Mterf1b (MGI:MGI:3704243)
Organism: Mus musculus
Type: Gene Ontology causal activity model

Annotated activities:
- Mterf1b acts causally upstream of or within transcription initiation at mitochondrial promoter [direct assay: PMID 23562081]
- Mterf1b has sequence-specific DNA binding [direct assay: PMID 23562081]
Other statements:
- Mterf1b (located in mitochondrion) [high throughput direct assay: PMID 18614015]